Glutathione biosynthesis in Mannheimia succiniciproducens (strain KCTC 0769BP / MBEL55E)

Class: Sulfur metabolism

Sub-pathway: glutathione from L-cysteine and L-glutamate
Step 1 of 2: Glutathione biosynthesis bifunctional protein GshAB, gene gshAB (MS1683), UniProt Q65RX0, EC 6.3.2.2, 6.3.2.3
  L-cysteine + L-glutamate + ATP = gamma-L-glutamyl-L-cysteine + ADP + phosphate + H(+) [RHEA:13285]
  gamma-L-glutamyl-L-cysteine + glycine + ATP = glutathione + ADP + phosphate + H(+) [RHEA:13557]
  Cofactors: Mg(2+), Mn(2+)
  Evidence for the pathway: by sequence model
Step 2 of 2: Glutathione biosynthesis bifunctional protein GshAB, gene gshAB (MS1683), UniProt Q65RX0, EC 6.3.2.2, 6.3.2.3
  L-cysteine + L-glutamate + ATP = gamma-L-glutamyl-L-cysteine + ADP + phosphate + H(+) [RHEA:13285]
  gamma-L-glutamyl-L-cysteine + glycine + ATP = glutathione + ADP + phosphate + H(+) [RHEA:13557]
  Cofactors: Mg(2+), Mn(2+)
  Evidence for the pathway: by sequence model
